Organism: Homo sapiens

Regulation collected from pathway and interaction resources:
- Binding partners, no direction known: APP [HINT, InnateDB; PMID 21244100, 21832049]; NOL11 [HINT, IntAct; PMID 22916032, 33961781, 35271311]; PRNP [Lit-BM-17, SPIKE; PMID 18482256]; PRNP [Lit-BM-17, SPIKE; PMID 18482256]; UTP15 [HINT, IntAct; PMID 24219289, 33961781, 34516797]; WDR43 [HINT, IntAct; PMID 24219289, 33961781, 34516797, 35271311]

Intercellular roles and location: intracellular

Target: UTP4
Identifier: Q969X6
Protein name: U3 small nucleolar RNA-associated protein 4 homolog